ADAM17: pathway-derived functional interactions
Reactome functional interaction network. Organism: Homo sapiens.

ADAM17 acts on [activation, catalysis] ERBB4, NGFR, NRG1, NRG4, TNF.
ADAM17 acts on [activation] BDNF, DLL1, ERBB2, HER2, NRG2, NRG3, SORT1, TNFRSF1B, TRAF6, ZNF274.
ADAM17 acts on [catalysis] ACTA1, ACTA2, ACTB, ACTBL2, ACTC1, ACTG1, ACTG2, ACTR2, BTC, CD163, CDH1, CDH3, COL17A1, CTNNA1, CTNNA2, CTNNB1, EGF, EREG, GHR, HBEGF, JUP, NOTCH1, NOTCH2, NOTCH3, NOTCH4, SHH.
ADAM17 is acted on by [activation, catalysis] PRKCA, PRKCB.
ADAM17 is acted on by [catalysis, same reaction] FURIN.
ADAM17 is acted on by [catalysis] MAPK14, PKN1, PKN2, PKN3, PLK2, PRKCD, PRKCE, PRKCG, PRKCH, PRKCI, PRKCQ, PRKCZ, RHBDF2.